Acinar cells
Organism: Homo sapiens
Source: UniProt tissue, tissue

Members (8):
- INSM2, P3H2, PDX1, PRR4, REM1, S100PBP, SORBS2, TRGC1